References for The Channel-forming Transmembrane Multi-block Amphiphile (CTMA) Family (TC 1.D.90)

Muraoka, T., K. Umetsu, K.V. Tabata, T. Hamada, H. Noji, T. Yamashita, and K. Kinbara. (2017). Mechano-Sensitive Synthetic Ion Channels. J. Am. Chem. Soc. [Epub: Ahead of Print]